Th2 immune pathway modulation in the treatment of severe asthma and its phenotypes: Are we getting closer?
The role of Th2 immune pathway modulation in the treatment of severe asthma and its phenotypes: Are we getting closer?. Stewart J. Levine, et al. Ann Intern Med. ;152(4):232-237. PMC2846792, Figure 2

An early step in the initiation of allergic airway inflammation is the activation and maturation of antigen-presenting dendritic cells in response to thymic stromal lymphopoietin (TSLP), an interleukin-7-like cytokine that is produced by airway epithelial cells, fibroblasts and mast cells. Mature dendritic cells induce the differentiation of naïve CD4+ T cells into Th2 cells, which produce a characteristic repertoire of cytokines, such as IL-4, IL-5, IL-9, IL-13, as well as tumor necrosis factor (TNF). Th2 cytokines mediate airway eosinophil and mast cell recruitment, B cell IgE isotype class switching, and mucus secretion. Dendritic cells also secrete IL-6, which plays an important role in the differentiation of both Th2 and Th17 cells. IL-17, which is produced by Th17 cells, mediates airway neutrophilia by inducing the production of CXC chemokines, which are chemoattractant factors, and granulocyte-colony stimulating factor (G-CSF), a survival and proliferation factor, by bronchial epithelial cells. IL-17 also induces mucin gene expression. Regulatory T cells (Tregs) negatively regulate immune responses via the production of IL-10 and transforming growth factor-β (TGF-β).
